Organism: Escherichia coli K-12 MG1655
General function: translation
Specific function: In addition to being a ribosomal protein, S16 also has a cation-dependent endonuclease activity.In-frame fusions with the ribosome maturation factor rimM suppress mutations in the latter (probably due to increased rimM expression) and are found in translationally active 70S ribosomes.

Gene Ontology:
Function: cytosolic small ribosomal subunit; DNA metabolic process; endodeoxyribonuclease activity; ribosomal small subunit assembly; structural constituent of ribosome; structure-specific DNA binding; translation

Protein: 30S ribosomal protein S16 (rpsP, b2609, UniProt P0A7T3)